EC 1.11.1.6: catalase (BRENDA) (part 7 of 14)
Reaction: 2 H2O2

Specific activity (continued):
- 8000 µmol/min/mg (isoenzyme II); Cytobacillus firmus [Hicks 1995]
- 82 µmol/min/mg (purified recombinant His-tagged enzyme expressed in Bacillus subtilis); Enterococcus faecalis [Frankenberg 2002]
- 826000 µmol/min/mg; Komagataella pastoris [Potapovich 2001]
- 84600 µmol/min/mg; Pseudomonas syringae [Switala 2002]
- 8870 µmol/min/mg (native wild-type enzyme, pH 7.0, 60°C); Mycothermus thermophilus [Yuzugullu 2013]
- 89300 µmol/min/mg; Listeria seeligeri [Switala 2002]
- 91800 µmol/min/mg; Bos taurus [Switala 2002]
- 953000 µmol/min/mg; Pisum sativum [Corpas 1999]
- 955 µmol/min/mg (recombinant enzyme); Xanthomonas campestris [Chauvatcharin 2003]
- 98900 µmol/min/mg; Serratia marcescens [Switala 2002]
- 99900 µmol/min/mg; Xanthomonas campestris [Switala 2002]

Function:
- catalase form III protein and crystal structure analysis, overview; Bos taurus [Foroughi 2011]
- conserved catalytic active residues are His71, Asn144, and Tyr354; Portunus trituberculatus [Chen 2012]
- homology modelling, overview; Hydra vulgaris [Dash 2012]
- reaction mechanism of catalase activity, overview. The iron in the active site is in an uncoupled high-spin ferric oxidation state. The metal ions can be reduced back to the di-ferrous state with dithionite but the deaminase activity is not recovered. Therefore, addition of an excess of H2O2 to [FeII/FeII]-ADEec irreversibly modifies the protein and stabilizes the [FeIII/FeIII] state; Escherichia coli [Kamat 2011]
- structure-function analysis, overview. H55 and Y338 in the active site are crucial for the activity. The distal heme ligand binding domain 46RERIPERVVHAKG58 encompasses the essential distal histidine residue, and the proximal heme ligand binding domain 334R-F-Y-D340 harbors the essential proximal tyrosine residue. Other catalase specific motifs are 126VGNNTP131, 107RDXRGFAXKFYT118, and 92RFSTV96. Tyr117 from sequence 107RDXRGFAXKFYT118 is crucial for activity; Bacillus anthracis [Rahi 2011]
- the enzyme exhibits an extraordinarily high catalase activity, active sites residues are His65, Ser104, and Asn138; Psychrobacter piscatorii [Kimoto 2012]
- the enzyme is a mono-functional plant catalase; Oryza sativa [Ray 2012]
- the enzyme's binuclear active center, residing in subunit I, contains heme a3 and CuB. Apart from its oxygen reductase activity, the protein possesses a peroxidase and a catalase activity; Paracoccus denitrificans [Hilbers 2013]
- the heme-binding pocket contains two highly conserved water molecules on the distal side; Mycothermus thermophilus [Yuzugullu 2013]
- evolution (EsCAT contains a highly conserved proximal active-site signature motif (60FDRERIPERVVHAKGAL76) and a proximal heme-ligand signature motif (350RLFSYNDTH358) and exhibits high similarity with other reported CATs); Eriocheir sinensis [Wang 2013]
- evolution (the dismutation reaction of H2O2 in microorganisms has evolved in three phylogenetically unrelated protein types: monofunctional catalase, catalase-peroxidase and Mn-catalase, phylogenetic analysis, overview. PktA is a clade 3 catalase. The active sites with His65, Ser104, and Asn138, binding sites of the distal region of heme with Val106, Thr128, and Phe143, and proximal sites of heme with Tyr348 and Arg355 are well conserved); Psychrobacter piscatorii [Kimoto 2012]
- malfunction (catalase-negative mutant ROA3 exhibits impaired growth, with the extent of impairment increasing with decreasing temperature, and no growth is detected at 4°C. Aerobic growth in liquid is impaired at 4°C, especially under aeration, but not at higher temperatures (10, 25, or 37°C)); Listeria monocytogenes [Azizoglu 2010]
- malfunction (the recombinant enzyme shows reduced catalase activity and thermal stability, overview); Paracoccus denitrificans [Hilbers 2013]
- physiological function (catalase is an antioxidant and hydroperoxidase enzyme protecting the cellular environment from harmful effects of hydrogen peroxide by facilitating its degradation to oxygen and water. The catalase gene is involved in the cellular stress response and (anti)oxidative processes triggered by stressor and contaminant exposure); Hydra vulgaris [Dash 2012]
- physiological function (catalase is an antioxidant enzyme and plays a significant role in the protection against oxidative stress by reducing hydrogen peroxide); Eriocheir sinensis [Wang 2013]
- physiological function (catalase is an important antioxidant protein that protects organisms against various oxidative stresses by eliminating hydrogen peroxide); Portunus trituberculatus [Chen 2012]
- physiological function (catalase is not required for cryotolerance of Listeria monocytogenes); Listeria monocytogenes [Azizoglu 2010]
- physiological function (catalase is responsible for the enzymatic destruction/detoxification of hydrogen peroxide, to combat its deleterious effects); Bacillus anthracis [Rahi 2011]
- physiological function (catalase plays a significant role in preventing Serratia marcescens against cellular damage through hydrogen peroxide); Serratia marcescens [Zeng 2011]
- physiological function (catalases, heme enzymes, which catalyze decomposition of hydrogen peroxide to water and molecular oxygen, belong to the antioxidant defense system of the cell); Bos taurus [Krych 2013]
- physiological function (chaperone-specific enzyme regulation, overview); Oryza sativa [Ray 2012]
- physiological function (formation of chloroplast protrusions and catalase activity are significantly increased under conditions that favour photorespiration, while in darkness or at high CO2 concentration under light, chloroplast protrusions formation is significantly lower); Ranunculus glacialis [Buchner 2015]
- physiological function (the catalase activity is determined upon mild oxidative stress treatment and is significantly correlated with the robustness level of mild-stress-treated cells toward severe oxidative and heat stresses but not toward severe acid stress for cells grown at both refrigeration and optimal temperatures, overview); Bacillus mycoides [den Besten 2013]
- physiological function (the catalase activity of CcO is clearly a side reaction); Paracoccus denitrificans [Hilbers 2013]
- physiological function catalase is an antioxidant enzyme involved in redox equilibrium, regulating hydrogen peroxide concentration, a harmful reactive oxygen species that is produced during hypoxia, enzyme activity during hypoxia and reoxygenation, 1 h after hypoxia, overview; Penaeus vannamei [Trasvina-Arenas 2013]

Expression:
- expression level of catalase transcripts both in haemocytes and hepatopancreas changes rapidly and dynamically after Vibrio alginolyticus challenging in the intermoult stage; Portunus trituberculatus [Chen 2012]
- down-regulated (high concentration of methyl jasmonate (0.1 mM) provoke a reduction of catalase activity in both periods tested (measured 24 h and 48 h after each stimulus)); Jatropha curcas [Soares 2016]
- expression in gills increases 3.2 and 3fold in response to hypoxia and reoxygenation (6 and 24 h hypoxia, followed by 1 h reoxygenation) compared to normoxia, while no differences are detected in the expression and activity in hepatopancreas. Catalase activity in gills has a contrary response to expression in hypoxia and reoxygenation (up-regulated); Penaeus vannamei [Trasvina-Arenas 2013]
- Portunus trituberculatus in Portunus trituberculatus challenged with the Hematodinium parasite, transcripts in hemocytes are significantly decreased at 3 h, and then increased significantly from 6 to 24 h with a peak at 12 h, followed by significant decrease at 96 and 192 h (down-regulated); Portunus trituberculatus [Li 2016]
- Portunus trituberculatus in Portunus trituberculatus challenged with the Hematodinium parasite, transcripts in hemocytes are significantly decreased at 3 h, and then increased significantly from 6 to 24 h with a peak at 12 h, followed by significant decrease at 96 and 192 h (up-regulated); Portunus trituberculatus [Li 2016]
- up-regulated (CatP presents high levels of expression in the yeast parasitic phase); Paracoccidioides brasiliensis [Chagas 2010]
- up-regulated (Hydrae exposed to thermal, starvation, metal and oxidative stress respond by upregulating its catalase mRNA transcription, RT-PCR expression analysis, overview); Hydra vulgaris [Dash 2012]
- up-regulated (an increase in the level of catalase transcripts is detected after 1 day of auxin treatment, then the expression of the aforementioned gene decreases, auxin stimulates catalase activity only in the distal zone of the root); Solanum lycopersicum [Tyburski 2009]
- up-regulated (at 0.5 mM N-NO3- with 3 mM carbon/l humic acid, the catalase activity is higher than control, by about 400%, whereas at 5 mM N-NO3- this increase is 80% as compared to control); Zea mays [Cordeiro 2011]
- up-regulated (expression is induced by by 2% ethanol stress); Bacillus subtilis [Yu 2016]
- up-regulated (expression of the katA gene is induced in response to O2 exposure); Bifidobacterium asteroides [Hayashi 2013]
- up-regulated (progesterone (0.1 mM) induces catalase activities in T47-D cells, Org2058 (0.1 mM) induces catalase activities in T47-D cells and HBE cells after 48 h of treatment, norethisterone acetate (0.001 mM) induces catalase activities in T47-D cells, tibolone (0.001 mM) induces catalase activities in T47-D cells and HBE cells after 48 h of treatment); Homo sapiens [Petit 2009]
- up-regulated (the positive effect of lower amounts of methyl jasmonate on the catalase activity is more prominent during the first 24 h. Catalase activity increases upon all salicylic acid treatments (1, 5 and 10 mM)); Jatropha curcas [Soares 2016]
- up-regulated (transcription is upregulated by low salinity, heat, and oxidative stresses); Vibrio vulnificus [Pei 2017]

Localisation:
- cell surface (high level of H2O2 tolerance of strain S-1T even in presence of 100 mM H2O2 is attributable to its cell surface catalase activity); Vibrio rumoiensis [Ichise 2008]
- chloroplast; Ranunculus glacialis [Buchner 2015]
- cytoplasm; Vibrio rumoiensis, Enterococcus faecalis, Pseudomonas aeruginosa, Bifidobacterium asteroides [Yumoto 2000, Frankenberg 2002, Brown 1995, Mossialos 2006, Hayashi 2013]
- cytoplasm (20% of the total activity); Candida tropicalis [Yamada 1982]
- cytoplasm (catalase and bifunctional catalase-peroxidase); Frankia sp. R43 [Tavares 2003]
- cytoplasm (enzyme is produced in the cytoplasm and transported into the periplasm by a Sec-independent enzyme transport, the enzyme contains no signal peptide at the N-terminus); Helicobacter pylori [Harris 2003]
- cytoplasm (erythrocytes); Homo sapiens [Aebi 1983]
- cytosol; Phytophthora nicotianae [Blackman 2008]
- extracellular; Pseudomonas syringae, Talaromyces piceae, Bacillus sp. (in: Bacteria), Mycothermus thermophilus, Bacillus subtilis, Homo sapiens, Thermoascus aurantiacus [Klotz 1995, Eremin 2004, Ogawa 2004, Sutay Kocabas 2008, Shi 2008, Shi 2007, Wang 1998]
- extracellular (constitutive, basal level of catalase activity. Inhibition of extracellular catalase activity by 3-amino-1,2,4-triazole or KCN leads to a striking inactivation of secreted cysteine cathepsins); Homo sapiens [Herve-Grepinet 2008]
- extracellular (enzyme is secreted to the medium); Penicillium chrysogenum, Penicillium cyclopium, Talaromyces islandicus, Pseudogymnoascus pannorum, Neonectria candida, Podila minutissima [Fiedurek 2003]
- extracellular (isoform Cat-3 secreted); Neurospora crassa [Peraza 2002]
- glyoxysome (exclusively localized); Cucurbita sp. [Yamaguchi 1984]
- intracellular; Penicillium chrysogenum, Talaromyces islandicus, Pseudogymnoascus pannorum, Mortierella alpina, Cladosporium herbarum, Neonectria candida, Podila minutissima, Sclerotiniaceae sp., Vibrio rumoiensis [Fiedurek 2003, Ichise 2008]
- intracellular (catalase-peroxidase enzyme); Penicillium simplicissimum [Fraaije 1996]
- intracellular (mainly); Penicillium cyclopium [Fiedurek 2003]
- mitochondrion; Solanum tuberosum [Bhate 2010]
- mitochondrion (mainly in liver and kidney); Homo sapiens [Aebi 1983]
- periplasm; Escherichia coli [Varnado 2004]
- periplasm (catalase only); Penicillium simplicissimum [Fraaije 1996]
- periplasm (enzyme is produced in the cytoplasm and transported into the periplasm by a Sec-independent enzyme transport, the enzyme contains no signal peptide at the N-terminus); Helicobacter pylori [Harris 2003]
- periplasmic space; Vibrio rumoiensis [Yumoto 2000]
- peroxisome; Beta vulgaris var. cicla, Pisum sativum, Kloeckera sp., Eriocheir sinensis [Dincer 2001, Corpas 1999, Mozaffar 1986, Wang 2013]
- peroxisome (80% of the total activity); Candida tropicalis [Yamada 1982]
- peroxisome (enzyme contains the peroxisome-PTS-1-targeting signal); Paracoccidioides brasiliensis [Moreira 2004]
- peroxisome (main localization); Homo sapiens [Herve-Grepinet 2008]
- peroxisome (mainly in liver and kidney); Homo sapiens [Aebi 1983]
- peroxisome (peroxisomal matrix); Lens culinaris [Schiefer 1976]
- soluble; Bacillus subtilis [Yu 2016]

Source tissue:
- biofilm cultures; Pseudomonas aeruginosa [Driffield 2008]
- catalase activity absolutely depends on exposure to O2 and occurs in cells grown in medium containing a heme source, these cells show higher viability on exposure to H2O2, growth optimum 37°C; Bifidobacterium asteroides [Hayashi 2013]
- catalase and bifunctional catalase-peroxidase are growth regulated and expressed mainly during the stationary phase, growth pattern analysis; Frankia sp. R43 [Tavares 2003]
- changes in the level of catalase activity in the three tissues of fat body, midgut and haemolymph of the five selected bivoltine breeds and their 9 quantitative traits, namely larval weight, cocoon weight, shell weight, shell ratio, filament length, filament weight, denier, renditta and effective rearing rate, and correlation between them under high temperature conditions, overview; Bombyx mori [Nabizadeh 2011]
- constitutive epression, tissue expression analysis, overview; Eriocheir sinensis [Wang 2013]
- expression in all developmental stages except for 3-h germinated cysts. Highest expression occurs in sporulating hyphae and the least in 3-h germinated cysts; Phytophthora nicotianae [Blackman 2008]
- germination tests and seed moisture content determination; Helianthus annuus [Bailly 2004]
- high enzyme activity when the strain VA1 is grown under aerobic conditions, and decreased activity under anaerobic growth; Pyrobaculum calidifontis [Amo 2002]
- major catalase in all developmental stages, with the highest expression occurring in sporulating hyphae and the lowest in 3-h germinated cysts. In planta, activity increases dramatically about 8 h after host inocculation; Phytophthora nicotianae [Blackman 2008]
- present in all tissues examined; Protaetia brevitarsis [Kim 2008]
- the catalase activity is determined upon mild oxidative stress treatment and is significantly correlated with the robustness level of mild-stress-treated cells toward severe oxidative and heat stresses but not toward severe acid stress for cells grown at both refrigeration and optimal temperatures; Bacillus mycoides [den Besten 2013]
- the protein and expression level are reduced during the mycelial saprobic phase compared to the yeast phase of infection; Paracoccidioides brasiliensis [Moreira 2004]
- tissue quantitative real-time RT-PCR expression analysis, overview. Expression level of catalase transcripts both in haemocytes and hepatopancreas changes rapidly and dynamically after Vibrio alginolyticus challenging in the intermoult stage; Portunus trituberculatus [Chen 2012]
- 293 cell (epithelial cell); Homo sapiens [Hoeflich 2003]
- A-549 cell; Homo sapiens [O'Malley 2003]
- acute myeloid leukemia cell; Homo sapiens [Coe 2008]
- acute promyelocytic leukemia cell; Homo sapiens [Coe 2008]
- adductor (constitutive expression for the first 3 h post injection of H2O2); Haliotis discus discus [Ekanayake 2008]
- adrenocortical carcinoma cell (Y-1 cell, increased activity of catalase in tumor cells recombinantly overexpressing IGFBP-2 probably mediated through IGF-independent mechanisms); Mus musculus [Hoeflich 2003]
- aorta; Mus musculus [Ellis 2003]
- blood (catalase activity increases with increasing blood lead level); Homo sapiens [Ahamed 2006]
- blood (catalase level is statistically decreased in patients with acne vulgaris compared to healthy ones); Homo sapiens [Arican 2005]
- brain; Cyprinus carpio [David 2008]
- brain highest levels of transcripts in hepatopancreas, followed by a little lower expression in hemocytes and moderate expression in the tissues of brain, eyestalk, gill, intestine and muscle, with the lowest expression in the heart; Portunus trituberculatus [Li 2016]
- bulb; Brassica oleracea var. gongylodes, Brassica oleracea [Tayefi-Nasrabadi 2008a, Tayefi-Nasrabadi 2008b]
- Caco-2 cell (adrenocortical tumor cell, increased activity of catalase in tumor cells recombinantly overexpressing IGFBP-2 probably mediated through IGF-independent mechanisms); Mus musculus [Hoeflich 2003]
- Caco-2 cell (colon tumor cell, increased activity of catalase in tumor cells recombinantly overexpressing IGFBP-2 probably mediated through IGF-independent mechanisms); Homo sapiens [Hoeflich 2003]
- cell culture; Aspergillus nidulans, Neurospora crassa, Komagataella pastoris, Vibrio rumoiensis, Methanosarcina barkeri, Penicillium simplicissimum, Cytobacillus firmus, Pseudomonas syringae, Halobacterium salinarum, Rhodobacter capsulatus, Escherichia coli, Micrococcus luteus, Rhodospirillum rubrum, Aspergillus niger, Candida tropicalis, Zavarzinia compransoris, Saccharomyces cerevisiae, Pseudomonas aeruginosa, Serratia marcescens, Brucella abortus, Proteus mirabilis, Bacteroides fragilis, Helicobacter pylori, Xanthomonas campestris, Bordetella pertussis, Listeria seeligeri [Peraza 2002, Potapovich 2001, Calera 2000, Yumoto 2000, Shima 1999, Fraaije 1996, Hicks 1995, Klotz 1995, Brown-Petersen 1993, Hochman 1987, Nadler 1986, Meir 1985, Kikuchi-Torii 1982, Yamada 1982, Nies 1982, Claiborne 1979, Schonbaum 1976, Switala 2002]
- cell culture (KatB inducible by H2O2); Pseudomonas aeruginosa [Elkins 1999]
- cell culture (inducible at low salt concentrations); Halobacterium salinarum [Brown-Peterson 1995]
- cell culture (inducible by H2O2, heat-shock, ethanol and stationary-phase conditions); Cereibacter sphaeroides [Terzenbach 1998]
- cell culture (methanol grown); Kloeckera sp. [Mozaffar 1986]

References:
[Peraza 2002] Peraza, L.; Hansberg, W. Neurospora crassa catalases, singlet oxygen and cell differentiation (2002), Biol. Chem., 383, 569-575.
[Potapovich 2001] Potapovich, M.V.; Eryomin, A.N.; Artzukevich, I.M.; Chernikevich, I.P.; Metelitza, D.I. Isolation, purification, and characterization of catalase from the methylotrophic yeast Pichia pastoris (2001), Biochemistry (Moscow), 66, 646-657.
[Dincer 2001] Dincer, A.; Aydemir, T. Purification and characterization of catalase from chard (Beta vulgaris var. cicla) (2001), J. Enzyme Inhib., 16, 165-175.
[Calera 2000] Calera, J.A.; Sanchez-Weatherby, J.; Lopez-Medrano, R.; Leal, F. Distinctive properties of the catalase B of Aspergillus nidulans (2000), FEBS Lett., 475, 117-120.
[Yumoto 2000] Yumoto, I.; Ichihashi, D.; Iwata, H.; Istokovics, A.; Ichise, N.; Matsuyama, H.; Okuyama, H.; Kawasaki, K. Purification and characterization of a catalase from the facultatively psychrophilic bacterium Vibrio rumoiensis S-1T exhibiting high catalyse activity (2000), J. Bacteriol., 182, 1903-1909.
[Shima 1999] Shima, S.; Netrusov, A.; Sordel, M.; Wicke, M.; Hartmann, G.C.; Thauer, R.K. Purification, characterization, and primary structure of a monofunctional catalase from Methanosarcina barkeri (1999), Arch. Microbiol., 171, 317-323.
[Elkins 1999] Elkins, J.G.; Hassett, D.J.; Steward, P.S.; Schweizer, H.P.; McDermott, T.R. Protective role of catalyse in Pseudomonas aeruginosa biofilm resistance to hydrogen peroxide (1999), Appl. Environ. Microbiol., 65, 4594-4600.
[Corpas 1999] Corpas, F.J.; Palma, J.M.; Sandalio, L.M.; Lopez-Huertas, E.; Romero-Puertas, M.C.; Barroso, J.B.; Del Rio, L.A. Purification of catalase from pea leaf peroxisomes: identification of five different isoforms (1999), Free Radic. Res., 31, S235-241.
[Terzenbach 1998] Terzenbach, D.P.; Blaut, M. Purification and characterization of a catalase from the nonsulfur phototrophic bacterium Rhodobacter sphaeroides ATH 2.4.1 and its role in the oxidative stress response (1998), Arch. Microbiol., 169, 503-508.
[Fraaije 1996] Fraaije, M.W.; Roubroeks, H.P.; Hagen, W.R.; Van Berkel, W.J. Purification and characterization of an intracellular catalase-peroxidase from Penicillium simplicissimum (1996), Eur. J. Biochem., 235, 192-198.
[Brown-Peterson 1995] Brown-Peterson, N.J.; Salin, M.L. Purification and characterization of a mesohalic catalase from the halophilic bacterium Halobacterium halobium (1995), J. Bacteriol., 177, 378-384.
[Hicks 1995] Hicks, D.B. Purification of three catalase isoenzymes from facultatively alkaliphilic Bacillus firmus OF4 (1995), Biochim. Biophys. Acta, 1229, 347-355.
[Klotz 1995] Klotz, M.G.; Kim, Y.C.; Katsuwon, J. Cloning, characterization and phenotypic expression in Escherichia coli of catF, which encodes the catalytic subunit of catalyse isozyme CatF of Pseudomonas syringae (1995), Appl. Microbiol. Biotechnol., 43, 656-666.
[Brown-Petersen 1993] Brown-Petersen, N.J.; Salin, M.L. Purification of a catalase-peroxidase from Halobacterium halobium: Characterization of some unique properties of the halophilic enzyme (1993), J. Bacteriol., 175, 4197-4202.
[Hochman 1987] Hochman, A.; Shemesh, A. Purification and characterization of a catalase-peroxidase from the photosynthetic bacterium Rhodopseudomonas capsulata (1987), J. Biol. Chem., 262, 6871-6876.
[Mozaffar 1986] Mozaffar, S.; Ueda, M.; Kitatsuji, K.; Shimizu, S.; Osumi, M.; Tanaka, A. Properties of catalase purified from a methanol-grown yeast, Kloeckera sp. 2201 (1986), Eur. J. Biochem., 155, 527-531.
[Nadler 1986] Nadler, V.; Goldberg, I.; Hochman, A. Comparative study of bacterial catalases (1986), Biochim. Biophys. Acta, 882, 234-241.
[Meir 1985] Meir, E.; Yagil, E. Further characterization of the two catalses Escherichia coli (1985), Curr. Microbiol., 12, 315-320.
[Yamaguchi 1984] Yamaguchi, J.; Nishimura, M. Purification of glyoxysomal catalase and immunochemical comparison of glyoxysomal and leaf peroxisomal catalase in germinating pumpkin cotyledons (1984), Plant Physiol., 74, 261-267.
[Aebi 1983] Aebi, H.E. Catalase. Hydrogen-peroxide:hydrogen-peroxide oxidoreductase E.C. 1.11.1.6 (1983), Methods Enzym. Anal. , 3rd Ed. (Bergmeyer, H. U. , ed. ), 3, 373-386.
[Kikuchi-Torii 1982] Kikuchi-Torii, K.; Hayashi, S.; Nakamoto, H. Properties of Aspergillus niger catalase (1982), J. Biochem., 92, 1449-1456.
[Yamada 1982] Yamada, T.; Tanaka, A.; Fukui, S. Properties of catalase purified from whole cells and peroxisomes of n-alkane-grown Candida tropicalis (1982), Eur. J. Biochem., 125, 517-521.
[Nies 1982] Nies, D.; Schlegel, H.G. Catalase form Comamonas compransoris (1982), J. Gen. Appl. Microbiol., 28, 311-319.
[Claiborne 1979] Claiborne, A.; Fridovich, I. Purification of the o-dianisidine peroxidase from Escherichia coli B: Physicochemical characterization and analysis of its dual catalatic and peroxidatic activities (1979), J. Biol. Chem., 254, 4245-4252.
[Schiefer 1976] Schiefer, S.; Teifel, W.; Kindl, H. Plant microbody proteins, I. Purification and characterization of catalase from leaves of Lens culinaris (1976), Hoppe-Seyler's Z. Physiol. Chem., 357, 163-175.
[Schonbaum 1976] Schonbaum, G.R.; Chance, B. Catalase (1976), The Enzymes, 3rd Ed. (Boyer, P. D. , ed. ), 13, 363-408.
[Switala 2002] Switala, J.; Loewen, P.C. Diversity of properties among catalases (2002), Arch. Biochem. Biophys., 401, 145-154.
[Fiedurek 2003] Fiedurek, J.; Gromada, A.; Slomka, A.; Kornilowicz-Kowalska, T.; Kurek, E.; Melke, J. Catalase activity in arctic microfungi grown at different temperatures (2003), Acta Biol. Hung., 54, 105-112.
[Eremin 2004] Eremin, A.N.; Makarenko, M.V.; Drozhdenyuk, A.P.; Moroz, I.V.; Mikhailova, R.V. Precipitated, coprecipitated, and carbon-mineral sorbents for isolation of extracellular catalase from Penicillium piceum F-648 (2004), Appl. Biochem. Microbiol., 40, 433-440.
[Varnado 2004] Varnado, C.L.; Hertwig, K.M.; Thomas, R.; Roberts, J.K.; Goodwin, D.C. Properties of a novel periplasmic catalase-peroxidase from Escherichia coli O157:H7 (2004), Arch. Biochem. Biophys., 421, 166-174.
[Ogawa 2004] Ogawa, J.; Sulistyaningdyah, W.T.; Li, Q.S.; Tanaka, H.; Xie, S.X.; Kano, K.; Ikeda, T.; Shimizu, S. Two extracellular proteins with alkaline peroxidase activity, a novel cytochrome c and a catalase-peroxidase, from Bacillus sp. No.13 (2004), Biochim. Biophys. Acta, 1699, 65-75.
[Ellis 2003] Ellis, A.; Pannirselvam, M.; Anderson, T.J.; Triggle, C.R. Catalase has negligible inhibitory effects on endothelium-dependent relaxations in mouse isolated aorta and small mesenteric artery (2003), Br. J. Pharmacol., 140, 1193-1200.
[Chauvatcharin 2003] Chauvatcharin, N.; Vattanaviboon, P.; Switala, J.; Loewen, P.C.; Mongkolsuk, S. Cloning and characterization of katA, encoding the major monofunctional catalase from Xanthomonas campestris pv. phaseoli and characterization of the encoded catalase KatA (2003), Curr. Microbiol., 46, 83-87.
[Harris 2003] Harris, A.G.; Hazell, S.L. Localisation of Helicobacter pylori catalase in both the periplasm and cytoplasm, and its dependence on the twin-arginine target protein, KapA, for activity (2003), FEMS Microbiol. Lett., 229, 283-289.
[Hoeflich 2003] Hoeflich, A.; Fettscher, O.; Preta, G.; Lahm, H.; Kolb, H.J.; Wolf, E.; Weber, M.M. Increased activity of catalase in tumor cells overexpressing IGFBP-2 (2003), Horm. Metab. Res., 35, 816-821.
[Amo 2002] Amo, T.; Atomi, H.; Imanaka, T. Unique presence of a manganese catalase in a hyperthermophilic archaeon, Pyrobaculum calidifontis VA1 (2002), J. Bacteriol., 184, 3305-3312.
[Frankenberg 2002] Frankenberg, L.; Brugna, M.; Hederstedt, L. Enterococcus faecalis heme-dependent catalase (2002), J. Bacteriol., 184, 6351-6356.
[Bailly 2004] Bailly, C.; Leymarie, J.; Lehner, A.; Rousseau, S.; Come, D.; Corbineau, F. Catalase activity and expression in developing sunflower seeds as related to drying (2004), J. Exp. Bot., 55, 475-483.
[Tavares 2003] Tavares, F.; Bernardo, L.; Sellstedt, A. Identification and expression studies of a catalase and a bifunctional catalase-peroxidase in Frankia strain R43 (2003), Plant Soil, 254, 75-81.
[Moreira 2004] Moreira, S.F.; Bailao, A.M.; Barbosa, M.S.; Jesuino, R.S.; Felipe, M.S.; Pereira, M.; de Almeida Soares, C.M. Monofunctional catalase P of Paracoccidioides brasiliensis: identification, characterization, molecular cloning and expression analysis (2004), Yeast, 21, 173-182.
[O'Malley 2003] O'Malley, Y.Q.; Reszka, K.J.; Rasmussen, G.T.; Abdalla, M.Y.; Denning, G.M.; Britigan, B.E. The Pseudomonas secretory product pyocyanin inhibits catalase activity in human lung epithelial cells (2003), Am. J. Physiol., 285, L1077-1086.
[Brown 1995] Brown, S.M.; Howell, M.L.; Vasil, M.L.; et al. Cloning and characterization of the katB gene of Pseudomonas aeruginosa encoding a hydrogen peroxide-inducible catalase: purification of KatB, cellular localization, and demonstration that it is essential for optimal resistance to hydrogen peroxide (1995), J. Bacteriol., 177, 6536-6544.
[Ahamed 2006] Ahamed, M.; Verma, S.; Kumar, A.; Siddiqui, M.K.J. Delta-aminolevulinic acid dehydratase inhibition and oxidative stress in relation to blood lead among urban adolescents (2006), Hum. Exp. Toxicol., 25, 547-553.
[Arican 2005] Arican, O.; Kurutas, B.; Sasmaz, S. Oxidative stress in patients with acne vulgaris (2005), Mediators Inflamm., 2005, 380-384.
[Mossialos 2006] Mossialos, D.; Tavankar, G.R.; Zlosnik, J.E.; Williams, H.D. Defects in a quinol oxidase lead to loss of KatC catalase activity in Pseudomonas aeruginosa: KatC activity is temperature dependent and it requires an intact disulphide bond formation system (2006), Biochem. Biophys. Res. Commun., 341, 697-702.
[Tayefi-Nasrabadi 2008a] Tayefi-Nasrabadi, H. Catalytic properties of three catalases from kohlrabi (Brassica oleracea gongylodes) (2008), Afr. J. Biotechnol., 7, 472-475.
[Sutay Kocabas 2008] Sutay Kocabas, D.; Bakir, U.; Phillips, S.E.; McPherson, M.J.; Ogel, Z.B. Purification, characterization, and identification of a novel bifunctional catalase-phenol oxidase from Scytalidium thermophilum (2008), Appl. Microbiol. Biotechnol., 79, 407-415.
[Shi 2008] Shi, X.; Feng, M.; Zhao, Y.; Guo, X.; Zhou, P. Overexpression, purification and characterization of a recombinant secretary catalase from Bacillus subtilis (2008), Biotechnol. Lett., 30, 181-186.
[Kim 2008] Kim, B.Y.; Kim, H.J.; Lee, K.S.; Seo, S.J.; Jin, B.R. Catalase from the white-spotted flower chafer, Protaetia brevitarsis: cDNA sequence, expression, and functional characterization (2008), Comp. Biochem. Physiol. B, 149, 183-190.
[Herve-Grepinet 2008] Herve-Grepinet, V.; Veillard, F.; Godat, E.; Heuze-Vourch, N.; Lecaille, F.; Lalmanach, G. Extracellular catalase activity protects cysteine cathepsins from inactivation by hydrogen peroxide (2008), FEBS Lett., 582, 1307-1312.
[Ekanayake 2008] Ekanayake, P.M.; De Zoysa, M.; Kang, H.S.; Wan, Q.; Jee, Y.; Lee, Y.H.; Kim, S.J.; Lee, J. Cloning, characterization and tissue expression of disk abalone (Haliotis discus discus) catalase (2008), Fish Shellfish Immunol., 24, 267-278.
[Ichise 2008] Ichise, N.; Hirota, K.; Ichihashi, D.; Nodasaka, Y.; Morita, N.; Okuyama, H.; Yumoto, I. H2O2 tolerance of Vibrio rumoiensis S-1T is attributable to the cellular catalase activity (2008), J. Biosci. Bioeng., 106, 39-45.
[Blackman 2008] Blackman, L.M.; Hardham, A.R. Regulation of catalase activity and gene expression during Phytophthora nicotianae development and infection of tobacco (2008), Mol. Plant Pathol., 9, 495-510.
[Shi 2007] Shi, X.L.; Feng, M.Q.; Shi, J.; Shi, Z.H.; Zhong, J.; Zhou, P. High-level expression and purification of recombinant human catalase in Pichia pastoris (2007), Protein Expr. Purif., 54, 24-29.
[Driffield 2008] Driffield, K.; Miller, K.; Bostock, J.M.; O'Neill, A.J.; Chopra, I. Increased mutability of Pseudomonas aeruginosa in biofilms (2008), J. Antimicrob. Chemother., 61, 1053-1056.
[Tyburski 2009] Tyburski, J.; Dunajska, K.; Mazurek, P.; Piotrowska, B.; Tretyn, A. Exogenous auxin regulates H2O2 metabolism in roots of tomato (Lycopersicon esculentum Mill.) seedlings affecting the expression and activity of CuZn-superoxide dismutase, catalase, and peroxidase (2009), Acta Physiol. Plant., 31, 249-260.
[Tayefi-Nasrabadi 2008b] Tayefi-Nasrabadi, H. Some biochemical properties of catalase from kohlrabi (Brassica oleracea gongylodes) (2008), J. Biol. Sci., 8, 649-653.
[Petit 2009] Petit, E.; Courtin, A.; Kloosterboer, H.J.; Rostene, W.; Forgez, P.; Gompel, A. Progestins induce catalase activities in breast cancer cells through PRB isoform: correlation with cell growth inhibition (2009), J. Steroid Biochem. Mol. Biol., 115, 153-160.
[Coe 2008] Coe, E.; Schimmer, A.D. Catalase activity and arsenic sensitivity in acute leukemia (2008), Leuk. Lymphoma, 49, 1976-1981.
[David 2008] David, M.; Munaswamy, V.; Halappa, R.; Marigoudar, S. Impact of sodium cyanide on catalase activity in the freshwater exotic carp, Cyprinus carpio (Linnaeus) (2008), Pestic. Biochem. Physiol., 92, 15-18.
[Azizoglu 2010] Azizoglu, R.O.; Kathariou, S. Temperature-dependent requirement for catalase in aerobic growth of Listeria monocytogenes F2365 (2010), Appl. Environ. Microbiol., 76, 6998-7003.
[Bhate 2010] Bhate, R.; Ramasarma, T. Catalase-dependent release of half of the consumed oxygen during the activity of potato mitochondrial alternative oxidase confirms H2O2 as the product of oxygen reduction (2010), Arch. Biochem. Biophys., 495, 95-96.
[Cordeiro 2011] Cordeiro, F.C.; Santa-Catarina, C.; Silveira, V.; de Souza, S.R. Humic acid effect on catalase activity and the generation of reactive oxygen species in corn (Zea mays) (2011), Biosci. Biotechnol. Biochem., 75, 70-74.
[Zeng 2011] Zeng, H.W.; Cai, Y.J.; Liao, X.R.; Zhang, F.; Zhang, D.B. Production, characterization, cloning and sequence analysis of a monofunctional catalase from Serratia marcescens SYBC08 (2011), J. Basic Microbiol., 51, 205-214.
[Chagas 2010] Chagas, R.F.; Bailao, A.M.; Fernandes, K.F.; Winters, M.S.; Pereira, M.; Soares, C.M. Purification of Paracoccidioides brasiliensis catalase P: subsequent kinetic and stability studies (2010), J. Biochem., 147, 345-351.
[Foroughi 2011] Foroughi, L.M.; Kang, Y.N.; Matzger, A.J. Sixty years from discovery to solution: crystal structure of bovine liver catalase form III (2011), Acta Crystallogr. Sect. D, 67, 756-762.
[Yuzugullu 2013] Yuzugullu, Y.; Trinh, C.H.; Fairhurst, L.; Ogel, Z.B.; McPherson, M.J.; Pearson, A.R. Investigating the active centre of the Scytalidium thermophilum catalase (2013), Acta Crystallogr. Sect. D, 69, 369-375.
[den Besten 2013] den Besten, H.M.; Effraimidou, S.; Abee, T. Catalase activity as a biomarker for mild-stress-induced robustness in Bacillus weihenstephanensis (2013), Appl. Environ. Microbiol., 79, 57-62.
[Rahi 2011] Rahi, A.; Rehan, M.; Garg, R.; Tripathi, D.; Lynn, A.M.; Bhatnagar, R. Enzymatic characterization of catalase from Bacillus anthracis and prediction of critical residues using information theoretic measure of relative entropy (2011), Biochem. Biophys. Res. Commun., 411, 88-95.
[Hilbers 2013] Hilbers, F.; von der Hocht, I.; Ludwig, B.; Michel, H. True wild type and recombinant wild type cytochrome c oxidase from Paracoccus denitrificans show a 20-fold difference in their catalase activity (2013), Biochim. Biophys. Acta, 1827, 319-327.
[Trasvina-Arenas 2013] Trasvina-Arenas, C.H.; Garcia-Triana, A.; Peregrino-Uriarte, A.B.; Yepiz-Plascencia, G. White shrimp Litopenaeus vannamei catalase: gene structure, expression and activity under hypoxia and reoxygenation (2013), Comp. Biochem. Physiol. B, 164, 44-52.
[Dash 2012] Dash, B.; Phillips, T.D. Molecular characterization of a catalase from Hydra vulgaris (2012), Gene, 501, 144-152.
[Krych 2013] Krych, J.; Gebicka, L. Catalase is inhibited by flavonoids (2013), Int. J. Biol. Macromol., 58, 148-153.
[Wang 2013] Wang, M.; Wang, L.; Zhou, Z.; Gao, Y.; Wang, L.; Shi, X.; Gai, Y.; Mu, C.; Song, L. The molecular characterization of a catalase from Chinese mitten crab Eriocheir sinensis (2013), Int. J. Immunogenet., 40, 230-240.
[Kimoto 2012] Kimoto, H.; Yoshimune, K.; Matsuyma, H.; Yumoto, I. Characterization of catalase from psychrotolerant Psychrobacter piscatorii T-3 exhibiting high catalase activity (2012), Int. J. Mol. Sci., 13, 1733-1746.
[Ray 2012] Ray, M.; Mishra, P.; Das, P.; Sabat, S.C. Expression and purification of soluble bio-active rice plant catalase-A from recombinant Escherichia coli (2012), J. Biotechnol., 157, 12-19.
[Nabizadeh 2011] Nabizadeh, P.; Jagadeesh Kumar, T. Fat body catalase activity as a biochemical index for the recognition of thermotolerant breeds of mulberry silkworm, Bombyx mori L. (2011), J. Therm. Biol., 36, 1-6.
[Hayashi 2013] Hayashi, K.; Maekawa, I.; Tanaka, K.; Ijyuin, S.; Shiwa, Y.; Suzuki, I.; Niimura, Y.; Kawasaki, S. Purification and characterization of oxygen-inducible haem catalase from oxygen-tolerant Bifidobacterium asteroides (2013), Microbiology, 159, 89-95.
[Chen 2012] Chen, P.; Li, J.; Liu, P.; Gao, B.; Wang, Q.; Li, J. cDNA cloning, characterization and expression analysis of catalase in swimming crab Portunus trituberculatus: cDNA cloning and expression analysis of catalase gene of Portunus trituberculatus (2012), Mol. Biol. Rep., 39, 9979-9987.
[Kamat 2011] Kamat, S.S.; Holmes-Hampton, G.P.; Bagaria, A.; Kumaran, D.; Tichy, S.E.; Gheyi, T.; Zheng, X.; Bain, K.; Groshong, C.; Emtage, S.; Sauder, J.M.; Burley, S.K.; Swaminathan, S.; Lindahl, P.A.; Raushel, F.M. The catalase activity of diiron adenine deaminase (2011), Protein Sci., 20, 2080-2094.
[Pei 2017] Pei, J.; Wang, H.; Wu, L.; Xia, S.; Xu, C.; Zheng, B.; Li, T.; Jiang, Y. Biochemical characterization of a catalase from Vibrio vulnificus, a pathogen that causes gastroenteritis (2017), Acta Biochim. Pol., 64, 543-549 .
[Yu 2016] Yu, Z.; Zheng, H.; Zhao, X.; Li, S.; Xu, J.; Song, H. High level extracellular production of a recombinant alkaline catalase in E. coli BL21 under ethanol stress and its application in hydrogen peroxide removal after cotton fabrics bleaching (2016), Biores. Technol., 214, 303-310 .
[Wang 1998] Wang, H.; Tokusige, Y.; Shinoyama, H.; Fujii, T.; Urakami, T. Purification and characterization of a thermostable catalase from culture broth of Thermoascus aurantiacus (1998), J. Ferment. Bioeng., 85, 169-173 .
[Buchner 2015] Buchner, O.; Moser, T.; Karadar, M.; Roach, T.; Kranner, I.; Holzinger, A. Formation of chloroplast protrusions and catalase activity in alpine Ranunculus glacialis under elevated temperature and different CO2/O2 ratios (2015), Protoplasma, 252, 1613-1619 .
[Li 2016] Li, M.; Wang, J.; Song, S.; Li, C. Molecular characterization of a novel nitric oxide synthase gene from Portunus trituberculatus and the roles of NO/O2(-)- generating and antioxidant systems in host immune responses to Hematodinium (2016), Fish Shellfish Immunol., 52, 263-277 .
[Soares 2016] Soares, A.; Oliveira, J.; Gondim, D.; Domingues, D.; Machado, O.; Jacinto, T. Assessment of stress-related enzymes in response to either exogenous salicylic acid or methyl jasmonate in Jatropha curcas L. leaves, an attractive plant to produce biofuel (2016), South Afr. J. Bot., 105, 163-168 .